Curated chemical-gene interactions, Comparative Toxicogenomics Database (part 13 of 18)
Organism: Homo sapiens

- [perfluorooctane sulfonic acid inhibits the reaction [[Metformin results in decreased gluconeogenesis] which results in decreased chemical synthesis of the compound]] which affects glucose homeostasis, in Hep G2 Cells (PMID 33844015)
- [perfluorooctane sulfonic acid promotes the reaction [[Glucagon results in increased gluconeogenesis] which results in increased chemical synthesis of the compound]] which affects glucose homeostasis, in Hep G2 Cells (PMID 33844015)
- [[perfluorooctane sulfonic acid results in increased gluconeogenesis] which results in increased chemical synthesis of the compound] which affects glucose homeostasis, in Hep G2 Cells (PMID 33844015)
- Furans analog inhibits the reaction [the compound results in decreased glucose 6-phosphate metabolic process], in Erythrocytes (PMID 28911973)
- the compound results in decreased glucose 6-phosphate metabolic process, in Erythrocytes (PMID 28911973)
- [Benzo(a)pyrene affects glucose homeostasis] which results in increased abundance of the compound, in Plasma (PMID 37019984)
- [benzo(k)fluoranthene affects glucose homeostasis] which results in increased abundance of the compound, in Plasma (PMID 37019984)
- [Diethylhexyl Phthalate results in decreased glucose homeostasis] which results in increased chemical synthesis of and results in increased abundance of the compound, in Hep G2 Cells (PMID 31228551)
- [mono-(2-ethylhexyl)phthalate results in decreased glucose homeostasis] which results in increased chemical synthesis of and results in increased abundance of the compound, in Hep G2 Cells (PMID 31228551)
- [perfluorooctanoic acid affects glucose homeostasis] which affects the abundance of the compound, in Plasma (PMID 36964247)
- [perfluoroundecanoic acid affects glucose homeostasis] which affects the abundance of the compound, in Plasma (PMID 36964247)
- RBP4 protein promotes the reaction [[mono-(2-ethylhexyl)phthalate results in decreased glucose homeostasis] which results in increased chemical synthesis of and results in increased abundance of the compound], in Hep G2 Cells (PMID 31228551)
- [27-hydroxycholesterol affects glucose import] which results in increased import of the compound, in Hep G2 Cells (PMID 33880675)
- 3-methyladenine inhibits the reaction [[sodium arsenite affects glucose import] which results in decreased uptake of the compound], in Hep G2 Cells (PMID 38734222)
- [arsenic disulfide affects glucose import] which results in decreased uptake of the compound, in Blood, Cell Line, Tumor (PMID 39788167)
- bruceine D affects the reaction [[Oxygen deficiency affects glucose import] which affects the import of the compound], in Hep G2 Cells (PMID 34900531)
- bruceine D affects the reaction [[Oxygen deficiency affects glucose import] which affects the import of the compound], in Hepatocytes, Cell Line, Tumor (PMID 34900531)
- [Butyric Acid affects glucose import] which results in decreased uptake of the compound, in HCT116 Cells (PMID 39241941)
- [[Cadmium Chloride results in increased abundance of Cadmium] which affects glucose import] which results in increased uptake of the compound, in A549 Cells (PMID 34481905)
- [[Cadmium Chloride results in increased abundance of Cadmium] which affects glucose import] which results in increased uptake of the compound, in Embryo, Mammalian, Lung, Fibroblasts, Cell Line (PMID 34481905)
- CAPN10 protein affects the reaction [[the compound results in decreased glucose import] which results in decreased import of the compound], in Jurkat Cells (PMID 31398423)
- CAPN1 protein affects the reaction [[the compound results in decreased glucose import] which results in decreased import of the compound], in Jurkat Cells (PMID 31398423)
- [Citrulline results in increased glucose import] which results in increased uptake of the compound, in A549 Cells (PMID 38770826)
- [Citrulline results in increased glucose import] which results in increased uptake of the compound, in Lung, Cell Line, Tumor (PMID 38770826)
- cobaltous chloride inhibits the reaction [Valproic Acid inhibits the reaction [[Colforsin results in increased glucose import] which results in increased abundance of the compound]], in Placenta, Cell Line, Tumor (PMID 38296531)
- [Colforsin results in increased glucose import] which results in increased abundance of the compound, in Placenta, Cell Line, Tumor (PMID 38296531)
- CTNNBIP1 protein affects the reaction [bruceine D affects the reaction [[Oxygen deficiency affects glucose import] which affects the import of the compound]], in Hep G2 Cells (PMID 34900531)
- CTNNBIP1 protein affects the reaction [bruceine D affects the reaction [[Oxygen deficiency affects glucose import] which affects the import of the compound]], in Hepatocytes, Cell Line, Tumor (PMID 34900531)
- [Deoxyglucose affects glucose import] which results in decreased import of the compound, in Prostate, Cell Line, Tumor (PMID 32619556)
- [Deoxyglucose inhibits the reaction [CALML3-AS1 results in increased glucose import]] which results in decreased uptake of the compound, in Lung, Cell Line, Tumor (PMID 39617259)
- Deoxyglucose inhibits the reaction [[G3BP1 protein affects glucose import] which results in increased uptake of the compound], in Tongue, Epithelial Cells, Cell Line, Tumor (PMID 35945655)
- [Deoxyglucose results in decreased glucose import] which affects the uptake of the compound, in Lung, Cell Line, Tumor (PMID 39617259)
- dorsomorphin inhibits the reaction [[sodium arsenite affects glucose import] which results in decreased uptake of the compound], in Hep G2 Cells (PMID 38734222)
- [FV-429 compound affects glucose import] which results in decreased import of the compound, in Prostate, Cell Line, Tumor (PMID 32619556)
- [G3BP1 protein affects glucose import] which results in increased uptake of the compound, in Tongue, Epithelial Cells, Cell Line, Tumor (PMID 35945655)
- G3BP1 protein inhibits the reaction [[Quercetin affects glucose import] which results in decreased import of the compound], in Tongue, Epithelial Cells, Cell Line, Tumor (PMID 35945655)
- the compound results in decreased glucose import, in Jurkat Cells (PMID 31398423)
- [the compound results in decreased glucose import] which results in decreased import of the compound, in Jurkat Cells (PMID 31398423)
- GSDMD protein affects the reaction [[[lipopolysaccharide, Escherichia coli O111 B4 co-treated with INS protein co-treated with sodium arsenite] affects glucose import] which results in decreased import of the compound], in Liver, Cell Line (PMID 34920032)
- HMGA2 protein affects the reaction [[[Cadmium Chloride results in increased abundance of Cadmium] which affects glucose import] which results in increased uptake of the compound], in A549 Cells (PMID 34481905)
- HMGA2 protein affects the reaction [[[Cadmium Chloride results in increased abundance of Cadmium] which affects glucose import] which results in increased uptake of the compound], in Embryo, Mammalian, Lung, Fibroblasts, Cell Line (PMID 34481905)
- HSPA9 protein inhibits the reaction [[27-hydroxycholesterol affects glucose import] which results in increased import of the compound], in Hep G2 Cells (PMID 33880675)
- [[lipopolysaccharide, Escherichia coli O111 B4 co-treated with INS protein co-treated with sodium arsenite] affects glucose import] which results in decreased import of the compound, in Liver, Cell Line (PMID 34920032)
- [Oxygen deficiency affects glucose import] which affects the import of the compound, in Hep G2 Cells (PMID 34900531)
- [Oxygen deficiency affects glucose import] which affects the import of the compound, in Hepatocytes, Cell Line, Tumor (PMID 34900531)
- [Quercetin affects glucose import] which results in decreased import of the compound, in Tongue, Epithelial Cells, Cell Line, Tumor (PMID 35945655)
- RAB3C protein affects the reaction [[Citrulline results in increased glucose import] which results in increased uptake of the compound], in A549 Cells (PMID 38770826)
- RAB3C protein affects the reaction [[Citrulline results in increased glucose import] which results in increased uptake of the compound], in Lung, Cell Line, Tumor (PMID 38770826)
- (R)-N-(furan-2-ylmethyl)-2-(2-methoxyphenyl)-2-(2-oxo-1,2-dihydroquinoline-6-sulfonamido)-N-(thiophen-2-ylmethyl)acetamide inhibits the reaction [[sodium arsenite affects glucose import] which results in decreased uptake of the compound], in Hep G2 Cells (PMID 38734222)
- SIRT4 protein affects the reaction [[Butyric Acid affects glucose import] which results in decreased uptake of the compound], in HCT116 Cells (PMID 39241941)
- [SND1 protein results in increased glucose import] which results in increased uptake of the compound, in Hep G2 Cells (PMID 37927237)
- [SNHG1 protein results in increased glucose import] which results in increased uptake of the compound, in Hep G2 Cells (PMID 37927237)
- [sodium arsenite affects glucose import] which results in decreased uptake of the compound, in Hep G2 Cells (PMID 38734222)
- STAT3 protein inhibits the reaction [[arsenic disulfide affects glucose import] which results in decreased uptake of the compound], in Blood, Cell Line, Tumor (PMID 39788167)
- Valproic Acid inhibits the reaction [[Colforsin results in increased glucose import] which results in increased abundance of the compound], in Placenta, Cell Line, Tumor (PMID 38296531)
- YWHAZ protein affects the reaction [[G3BP1 protein affects glucose import] which results in increased uptake of the compound], in Tongue, Epithelial Cells, Cell Line, Tumor (PMID 35945655)
- the compound affects glucose import across plasma membrane, in Gastric Mucosa, Cell Line, Tumor (PMID 35427737)
- [2,4-Dichlorophenoxyacetic Acid affects glucose metabolic process] which results in decreased abundance of the compound, in Hep G2 Cells, Extracellular Matrix (PMID 29633193)
- [2,4-Dichlorophenoxyacetic Acid affects glucose metabolic process] which results in increased import of the compound, in Hep G2 Cells, Extracellular Matrix (PMID 29633193)
- [2-(4-morpholinyl)-8-phenyl-4H-1-benzopyran-4-one affects glucose metabolic process] which results in decreased abundance of the compound, in A549 Cells (PMID 35122754)
- 2-(4-morpholinyl)-8-phenyl-4H-1-benzopyran-4-one promotes the reaction [[fosbretabulin analog affects glucose metabolic process] which results in decreased abundance of the compound], in A549 Cells (PMID 35122754)
- [[Adenosine Triphosphate co-treated with lipopolysaccharide, Escherichia coli O111 B4] affects glucose metabolic process] which results in increased abundance of the compound, in THP-1 Cells (PMID 37001609)
- [[Adenosine Triphosphate co-treated with lipopolysaccharide, Escherichia coli O111 B4 co-treated with hydroxysafflor yellow A] affects glucose metabolic process] which results in increased abundance of the compound, in THP-1 Cells (PMID 37001609)
- AHR protein promotes the reaction [[Tetrachlorodibenzodioxin results in increased glucose metabolic process] which results in decreased abundance of the compound], in Hepatocytes, Cell Line, Tumor (PMID 31520823)
- AKT activator SC79 inhibits the reaction [[[INS protein co-treated with sodium arsenite] affects glucose metabolic process] which results in decreased metabolism of the compound], in Fetus, Hepatocytes, Cell Line (PMID 33743404)
- [arsenic acid affects glucose metabolic process] which results in decreased abundance of the compound, in Hep G2 Cells (PMID 31935557)
- [arsenite affects glucose metabolic process] which results in decreased abundance of the compound, in Hep G2 Cells (PMID 31935557)
- [Cadmium affects glucose metabolic process] which results in increased secretion of the compound, in Hep G2 Cells, Extracellular Fluid (PMID 39507056)
- [Cadmium Chloride results in increased abundance of Cadmium] inhibits the reaction [[Palmitic Acid affects glucose metabolic process] which results in decreased metabolism of the compound], in Hep G2 Cells (PMID 39296152)
- [Cadmium Chloride results in increased abundance of Cadmium] inhibits the reaction [[Palmitic Acid affects glucose metabolic process] which results in increased abundance of the compound], in Hep G2 Cells (PMID 39296152)
- [Calcium affects glucose metabolic process] which results in increased secretion of the compound, in Hep G2 Cells, Extracellular Fluid (PMID 39507056)
- [Endosulfan results in increased glucose metabolic process] which results in decreased oxidation of and results in decreased abundance of the compound, in Hepatocytes, Cell Line, Tumor (PMID 31520823)
- [fipronil affects glucose metabolic process] which results in increased abundance of the compound, in Hep G2 Cells (PMID 38050659)
- [fosbretabulin analog affects glucose metabolic process] which results in decreased abundance of the compound, in A549 Cells (PMID 35122754)
- [[INS protein co-treated with sodium arsenite] affects glucose metabolic process] which results in decreased metabolism of the compound, in Fetus, Hepatocytes, Cell Line (PMID 33743404)
- IRS1 protein affects the reaction [MIR191 mRNA affects the reaction [[[INS protein co-treated with sodium arsenite] affects glucose metabolic process] which results in decreased metabolism of the compound]], in Fetus, Hepatocytes, Cell Line (PMID 33743404)
- LDHA protein inhibits the reaction [[Matrines affects glucose metabolic process] which results in decreased metabolism of the compound], in Hepatocytes, Cell Line, Tumor (PMID 37994612)
- LIMS1 mRNA alternative form inhibits the reaction [[Matrines affects glucose metabolic process] which results in decreased metabolism of the compound], in Hepatocytes, Cell Line, Tumor (PMID 37994612)
- [macrosphelide A affects glucose metabolic process] which results in decreased abundance of the compound, in Hep G2 Cells (PMID 34681284)
- [Matrines affects glucose metabolic process] which results in decreased metabolism of the compound, in Hepatocytes, Cell Line, Tumor (PMID 37994612)
- Metformin inhibits the reaction [[Oleic Acid affects glucose metabolic process] which results in decreased abundance of the compound], in Hep G2 Cells (PMID 36592823)
- MIR191 mRNA affects the reaction [[[INS protein co-treated with sodium arsenite] affects glucose metabolic process] which results in decreased metabolism of the compound], in Fetus, Hepatocytes, Cell Line (PMID 33743404)
- [nimbolide affects glucose metabolic process] which results in decreased uptake of the compound, in T-Lymphocytes, Cell Line, Tumor, Extracellular Fluid (PMID 33274819)
- [Oleic Acid affects glucose metabolic process] which results in decreased abundance of the compound, in Hep G2 Cells (PMID 36592823)
- [Palmitic Acid affects glucose metabolic process] which results in decreased metabolism of the compound, in Hep G2 Cells (PMID 39296152)
- [Palmitic Acid affects glucose metabolic process] which results in increased abundance of the compound, in Hep G2 Cells (PMID 39296152)
- [[Palmitic Acid co-treated with Arsenic] affects glucose metabolic process] which results in increased abundance of the compound, in Hep G2 Cells (PMID 33736254)
- [Penfluridol affects glucose metabolic process] which results in decreased abundance of the compound, in Esophagus, Cell Line, Tumor (PMID 35530161)
- PFKL protein affects the reaction [[Penfluridol affects glucose metabolic process] which results in decreased abundance of the compound], in Esophagus, Cell Line, Tumor (PMID 35530161)
- PINK1 protein affects the reaction [[Oleic Acid affects glucose metabolic process] which results in decreased abundance of the compound], in Hep G2 Cells (PMID 36592823)
- PPARB protein affects the reaction [[2,4-Dichlorophenoxyacetic Acid affects glucose metabolic process] which results in decreased abundance of the compound], in Hep G2 Cells, Extracellular Matrix (PMID 29633193)
- [Propofol affects glucose metabolic process] which results in increased abundance of the compound, in Ovary, Cell Line, Tumor (PMID 36207479)
- qidan inhibits the reaction [[Oleic Acid affects glucose metabolic process] which results in decreased abundance of the compound], in Hep G2 Cells (PMID 36592823)
- [Radon affects glucose metabolic process] which results in increased abundance of the compound, in Lung, Cell Line, Intracellular Space (PMID 32198912)
- [Sevoflurane affects glucose metabolic process] which results in decreased abundance of the compound, in Ovary, Cell Line, Tumor (PMID 36207479)
- Tetrachlorodibenzodioxin promotes the reaction [[Endosulfan results in increased glucose metabolic process] which results in decreased abundance of the compound], in Hepatocytes, Cell Line, Tumor (PMID 31520823)
- [Tetrachlorodibenzodioxin results in increased glucose metabolic process] which results in decreased abundance of the compound, in Hepatocytes, Cell Line, Tumor (PMID 31520823)
- [Triclosan affects glucose metabolic process] which results in increased metabolism of the compound, in Adipocytes, Cells, Cultured (PMID 38048832)
- 3-methyladenine inhibits the reaction [[[Cadmium Chloride results in increased abundance of Cadmium] which results in increased glucose transmembrane transport] which results in increased uptake of the compound], in A549 Cells (PMID 39427783)
- [bisphenol A affects glucose transmembrane transport] which results in decreased uptake of the compound, in Ovary, Cell Line, Tumor (PMID 37080528)
- [[Cadmium Chloride results in increased abundance of Cadmium] which results in increased glucose transmembrane transport] which results in increased uptake of the compound, in A549 Cells (PMID 39427783)
- [Estradiol affects glucose transmembrane transport] which results in decreased uptake of the compound, in Ovary, Cell Line, Tumor (PMID 37080528)
- cyclopamine inhibits the reaction [SHH protein inhibits the reaction [[Oxygen deficiency co-treated with the compound deficiency] results in decreased glutathione biosynthetic process]], in Kidney Tubules, Epithelial Cells, Cells, Cultured (PMID 27481074)
- SHH protein inhibits the reaction [[Oxygen deficiency co-treated with the compound deficiency] results in decreased glutathione biosynthetic process], in Kidney Tubules, Epithelial Cells, Cells, Cultured (PMID 27481074)
- 4-Nitroquinoline-1-oxide promotes the reaction [the compound results in increased glutathione derivative biosynthetic process], in Liver, Hepatocytes, Cell Line, Tumor (PMID 32942007)
- [4-Nitroquinoline-1-oxide results in increased susceptibility to the compound] which results in increased glutathione derivative biosynthetic process, in Liver, Hepatocytes, Cell Line, Tumor (PMID 32942007)
- the compound results in increased glutathione derivative biosynthetic process, in Liver, Hepatocytes, Cell Line, Tumor (PMID 32942007)
- DDIT3 protein inhibits the reaction [ginsenoside Re inhibits the reaction [[the compound affects glutathione metabolic process] which results in decreased abundance of Glutathione]], in Trophoblasts, Cell Line, Transformed (PMID 39798073)
- Deoxyglucose inhibits the reaction [ginsenoside Re inhibits the reaction [[the compound affects glutathione metabolic process] which results in decreased abundance of Glutathione]], in Trophoblasts, Cell Line, Transformed (PMID 39798073)
- diallyl trisulfide inhibits the reaction [the compound results in increased glutathione metabolic process], in Human Umbilical Vein Endothelial Cells (PMID 31115753)
- diallyl trisulfide inhibits the reaction [[the compound results in increased glutathione metabolic process] which results in decreased abundance of Glutathione], in Human Umbilical Vein Endothelial Cells (PMID 31115753)
- Ditiocarb inhibits the reaction [YY1 protein inhibits the reaction [jujuboside A inhibits the reaction [[[the compound co-treated with Fatty Acids, Nonesterified] affects glutathione metabolic process] which results in decreased abundance of Glutathione]]], in Hep G2 Cells (PMID 39059604)
- Furans analog inhibits the reaction [the compound affects glutathione metabolic process], in Erythrocytes (PMID 28911973)
- Furans analog inhibits the reaction [[the compound affects glutathione metabolic process] which results in decreased abundance of Glutathione], in Erythrocytes (PMID 28911973)
- ginsenoside Re inhibits the reaction [[the compound affects glutathione metabolic process] which results in decreased abundance of Glutathione], in Trophoblasts, Cell Line, Transformed (PMID 39798073)
- the compound affects glutathione metabolic process, in Erythrocytes (PMID 28911973)
- the compound affects glutathione metabolic process, in Hep G2 Cells (PMID 39059604)
- the compound affects glutathione metabolic process, in Trophoblasts, Cell Line, Transformed (PMID 39798073)
- [the compound affects glutathione metabolic process] which results in decreased abundance of Glutathione, in Erythrocytes (PMID 28911973)
- [the compound affects glutathione metabolic process] which results in decreased abundance of Glutathione, in Hep G2 Cells (PMID 39059604)
- [the compound affects glutathione metabolic process] which results in decreased abundance of Glutathione, in Trophoblasts, Cell Line, Transformed (PMID 39798073)
- [the compound co-treated with Fatty Acids, Nonesterified] affects glutathione metabolic process, in Hep G2 Cells (PMID 39059604)
- [[the compound co-treated with Fatty Acids, Nonesterified] affects glutathione metabolic process] which results in decreased abundance of Glutathione, in Hep G2 Cells (PMID 39059604)
- the compound results in increased glutathione metabolic process, in Skin, Cell Line, Tumor (PMID 32275922)
- the compound results in increased glutathione metabolic process, in Human Umbilical Vein Endothelial Cells (PMID 31115753)
- [the compound results in increased glutathione metabolic process] which results in decreased abundance of Glutathione, in Skin, Cell Line, Tumor (PMID 32275922)
- [the compound results in increased glutathione metabolic process] which results in decreased abundance of Glutathione, in Human Umbilical Vein Endothelial Cells (PMID 31115753)
- jujuboside A inhibits the reaction [[[the compound co-treated with Fatty Acids, Nonesterified] affects glutathione metabolic process] which results in decreased abundance of Glutathione], in Hep G2 Cells (PMID 39059604)
- MitoTEMPO inhibits the reaction [the compound results in increased glutathione metabolic process], in Human Umbilical Vein Endothelial Cells (PMID 31115753)
- MitoTEMPO inhibits the reaction [[the compound results in increased glutathione metabolic process] which results in decreased abundance of Glutathione], in Human Umbilical Vein Endothelial Cells (PMID 31115753)
- YY1 protein inhibits the reaction [jujuboside A inhibits the reaction [[[the compound co-treated with Fatty Acids, Nonesterified] affects glutathione metabolic process] which results in decreased abundance of Glutathione]], in Hep G2 Cells (PMID 39059604)
- 2-(4-morpholinyl)-8-phenyl-4H-1-benzopyran-4-one inhibits the reaction [spiraeoside inhibits the reaction [the compound results in increased glutathione peroxidase activity]], in Myocytes, Cardiac, Cell Line, Transformed, Intracellular Space (PMID 32602595)
- cyclopamine inhibits the reaction [SHH protein inhibits the reaction [[Oxygen deficiency co-treated with the compound deficiency] results in decreased glutathione peroxidase activity]], in Kidney Tubules, Epithelial Cells, Cells, Cultured (PMID 27481074)
- the compound results in decreased glutathione peroxidase activity, in Hepatocytes, Cell Line, Intracellular Space (PMID 37586544)
- the compound results in increased glutathione peroxidase activity, in Myocytes, Cardiac, Cell Line, Transformed, Intracellular Space (PMID 32602595)
- SHH protein inhibits the reaction [[Oxygen deficiency co-treated with the compound deficiency] results in decreased glutathione peroxidase activity], in Kidney Tubules, Epithelial Cells, Cells, Cultured (PMID 27481074)
- solanesol inhibits the reaction [the compound results in decreased glutathione peroxidase activity], in Hepatocytes, Cell Line, Intracellular Space (PMID 37586544)
- spiraeoside inhibits the reaction [the compound results in increased glutathione peroxidase activity], in Myocytes, Cardiac, Cell Line, Transformed, Intracellular Space (PMID 32602595)
- cyclopamine inhibits the reaction [SHH protein inhibits the reaction [[Oxygen deficiency co-treated with the compound deficiency] results in decreased glutathione transferase activity]], in Kidney Tubules, Epithelial Cells, Cells, Cultured (PMID 27481074)
- SHH protein inhibits the reaction [[Oxygen deficiency co-treated with the compound deficiency] results in decreased glutathione transferase activity], in Kidney Tubules, Epithelial Cells, Cells, Cultured (PMID 27481074)
- the compound deficiency affects glycerol transmembrane transport, in Adipocytes, Cell Line (PMID 24802182)
- baicalein inhibits the reaction [[Insulin co-treated with the compound] results in increased glycogen biosynthetic process], in Hep G2 Cells (PMID 37277066)
- [Insulin co-treated with the compound] results in increased glycogen biosynthetic process, in Hep G2 Cells (PMID 37277066)
- 1-(4-(4-propionylpiperazin-1-yl)-3-(trifluoromethyl)phenyl)-9-(quinolin-3-yl)benzo(h)(1,6)naphthyridin-2(1H)-one inhibits the reaction [the compound results in increased glycolytic process], in Eye, Cell Line, Tumor (PMID 37730182)
- 2-(2-amino-3-methoxyphenyl)-4H-1-benzopyran-4-one inhibits the reaction [[DDT affects glycolytic process] which results in increased metabolism of the compound], in HCT116 Cells (PMID 31724279)
- 2-(2-amino-3-methoxyphenyl)-4H-1-benzopyran-4-one inhibits the reaction [[DDT affects glycolytic process] which results in increased metabolism of the compound], in Colon, Cell Line, Tumor (PMID 31724279)
- Acetylcysteine inhibits the reaction [[DDT affects glycolytic process] which results in increased metabolism of the compound], in HCT116 Cells (PMID 31724279)
- Acetylcysteine inhibits the reaction [[DDT affects glycolytic process] which results in increased metabolism of the compound], in Colon, Cell Line, Tumor (PMID 31724279)
- [DDT affects glycolytic process] which results in increased metabolism of the compound, in HCT116 Cells (PMID 31724279)
- [DDT affects glycolytic process] which results in increased metabolism of the compound, in Colon, Cell Line, Tumor (PMID 31724279)
- FR900359 inhibits the reaction [the compound results in increased glycolytic process], in Eye, Cell Line, Tumor (PMID 37730182)
- Fusaric Acid affects the reaction [[the compound results in increased glycolytic process] which results in increased NADP biosynthetic process], in Hep G2 Cells, Cytoplasm (PMID 31654802)
- the compound results in increased glycolytic process, in Hep G2 Cells (PMID 31654802)
- the compound results in increased glycolytic process, in Eye, Cell Line, Tumor (PMID 37730182)
- [the compound results in increased glycolytic process] which results in increased NADP biosynthetic process, in Hep G2 Cells, Cytoplasm (PMID 31654802)
- PKM protein alternative form affects the reaction [[DDT affects glycolytic process] which results in increased metabolism of the compound], in HCT116 Cells (PMID 31724279)
- PKM protein alternative form affects the reaction [[DDT affects glycolytic process] which results in increased metabolism of the compound], in Colon, Cell Line, Tumor (PMID 31724279)
- Rotenone affects the reaction [[the compound results in increased glycolytic process] which affects NADP biosynthetic process], in Hep G2 Cells, Cytoplasm (PMID 31654802)
- the compound deficiency inhibits the reaction [Diatrizoate results in increased histamine secretion mediated by immunoglobulin], in Basophils, Cells, Cultured (PMID 9534695)
- the compound deficiency inhibits the reaction [Diatrizoate results in increased histamine secretion mediated by immunoglobulin], in Lung, Mast Cells, Cells, Cultured (PMID 9534695)
- the compound deficiency inhibits the reaction [Diatrizoate results in increased histamine secretion mediated by immunoglobulin], in Skin, Mast Cells, Cells, Cultured (PMID 9534695)
- 2,3-bis(4-hydroxyphenyl)-propionitrile inhibits the reaction [4,4',4''-(4-propyl-((1)H)-pyrazole-1,3,5-triyl) tris-phenol inhibits the reaction [the compound results in increased hydrogen peroxide biosynthetic process]], in Aorta, Muscle, Smooth, Vascular, Cells, Cultured (PMID 20962025)
- 4,4',4''-(4-propyl-((1)H)-pyrazole-1,3,5-triyl) tris-phenol inhibits the reaction [the compound results in increased hydrogen peroxide biosynthetic process], in Aorta, Muscle, Smooth, Vascular, Cells, Cultured (PMID 20962025)
- aspalathin inhibits the reaction [the compound results in increased hydrogen peroxide biosynthetic process], in Human Umbilical Vein Endothelial Cells (PMID 25338943)

Compound: Glucose (MeSH D005947)
